Effect of progerin on genes involved in progeria
Homo sapiens pathway, WikiPathways WP4320
Classified as: disease pathway; progeria

The effect of progerin on the involved genes in progeria, also known as Hutchinson-Gilford progeria syndrome (HGPS). Each colored box shows a different element of the pathway. The red box on the upper right shows that upregulation of the p53 pathway leads to apoptosis and senescence. The box beneath the red one, the purple one, indicates the inhibition of the Wnt pathway by progerin which results in bone abnormalities. The blue box portrays the epigenetic changes done by heterochromatin and euchromatin silencing. The green box shows that progerin activates SKIP which stimulates the Notch signaling pathway. The orange box surrounds the Mi-2/NuRD complex which is depleted by progerin leading mainly to epigenetic changes. The final yellow box shows the inhibition of SERBP1 by progerin resulting in dysfunctional adipose tissue. Legend shows basic and MIM-interactions and indication for methylation.

Steps of the pathway (the order is not curated; it follows the arrows of the diagram):
1. MBD3:KDM1A:HDAC2:CHD3:RBBP4:MBD2:MTA2:CHD4:HDAC1:MTA3:MTA1:RBBP7 complex -> Epigenetic changes
2. CHD3 binds SREBF1
3. SREBF1 is linked to TP53
4. TP53 stimulates [p53 pathway]
5. [p53 pathway] -> Apoptosis/senescence
6. Progerin (LMNA) stimulates Accumulation DNA damage
7. Progerin (LMNA) stimulates Nuclear abnormalities
8. Progerin (LMNA) -| SREBF1 + Dysfunctional adipose tissue
9. Progerin (LMNA) -| [Wnt pathway]
10. Progerin (LMNA) -| RBBP4 + Accumulation DNA damage
11. Progerin (LMNA) -| RBBP7 + Accumulation DNA damage (this step inhibits SUV39H1)
12. Progerin (LMNA) -| (CBX1, CBX3, CBX5, SUV39H1, RB1)
13. Progerin (LMNA) stimulates SKIP (INPP5K)
14. Progerin (LMNA) -| CBX3:CBX1:CBX5 complex
15. Accumulation DNA damage stimulates TP53
16. Nuclear abnormalities stimulates TP53
17. [Wnt pathway] stimulates LEF1 (inhibited by Progerin (LMNA))
18. LEF1 -> Bone abnormalities
19. RBBP4 binds SUV39H1
20. RBBP7 binds SUV39H1
21. SKIP (INPP5K) stimulates [Notch signaling]
22. [Notch signaling] -> Dysfunctional adipose tissue
23. [Notch signaling] -> Bone abnormalities
24. MTA2 binds TP53
25. HDAC1 binds SUV39H1
26. HDAC2 binds SUV39H1
27. Histone H3.2 (H3C14):Histone H3.3 (H3-3A):Histone H3.1 (H3C1) complex => Histone H3.3 (H3-3A):Histone H3.2 (H3C14):Histone H3.1 (H3C1) complex (catalysed by SUV39H1)
28. Histone H3.3 (H3-3A):Histone H3.2 (H3C14):Histone H3.1 (H3C1) complex + CBX3:CBX1:CBX5 complex -| Transcription
29. Transcription -> Heterochromatin silencing
30. Heterochromatin silencing -> Epigenetic changes
31. (CBX1, CBX3, CBX5, SUV39H1, RB1) -| Transcription
32. Transcription -> Euchromatin silencing
33. Euchromatin silencing -> Epigenetic changes
34. E2F1 stimulates (CBX1, CBX3, CBX5, SUV39H1, RB1)

Gene products (26): MBD3, LEF1, KDM1A, LMNA, HDAC2, CBX3, CHD3, RBBP4, E2F1, H3-3A, MBD2, CBX1, MTA2, CHD4, HDAC1, MTA3, INPP5K, H3C14, H3C1, SREBF1, CBX5, MTA1, RBBP7, SUV39H1, RB1, TP53

Linked pathways: Notch signaling; p53 pathway; Wnt pathway
Diagram labels: Mi-2/NuRD complex; Methyl group; HP1
References:
- Millard CJ et al. (2016) The structure of the core NuRD repression complex provides insights into its interaction with chromatin. Elife. PMID 27098840
- Hernandez L et al. (2010) Functional coupling between the extracellular matrix and nuclear lamina by Wnt signaling in progeria. Dev Cell. PMID 20833363
- Prokocimer M et al. (2013) Hutchinson-Gilford progeria syndrome through the lens of transcription. Aging Cell. PMID 23496208
- Zhang Y et al. (2001) Transcription regulation by histone methylation: interplay between different covalent modifications of the core histone tails. Genes Dev. PMID 11562345
- Cox LS et al. (2007) From old organisms to new molecules: integrative biology and therapeutic targets in accelerated human ageing. Cell Mol Life Sci. PMID 17660942
- Daemen S et al. (2013) A pathway approach to investigate the function and regulation of SREBPs. Genes Nutr. PMID 23516131
- Vidak S et al. (2016) Molecular insights into the premature aging disease progeria. Histochem Cell Biol. PMID 26847180
- Gonzalo S et al. (2017) Hutchinson-Gilford Progeria Syndrome: A premature aging disease caused by LMNA gene mutations. Ageing Res Rev. PMID 27374873
- Goldman RD et al. (2004) Accumulation of mutant lamin A causes progressive changes in nuclear architecture in Hutchinson-Gilford progeria syndrome. Proc Natl Acad Sci U S A. PMID 15184648